# Protein rutD (rutD, b1009, UniProt P75895); also called Pyrimidine utilization protein D

Organism: Escherichia coli K-12 MG1655
EC: 3.5.1.-
General function: Involved in hydrolase activity, acting on carbon-nitrogen (but not peptide) bonds, in linear amides
Specific function: Makes part of the rut operon, which is required for the utilization of pyrimidines as sole nitrogen source

## Metabolites
2-Aminoacrylic acid; 3-Aminoacrylate; Ammonia; Ammonium; Hydrogen ion; Malonic semialdehyde; Water

## References
PMID 9278503, PMID 16738553, PMID 16540542, PMID 8905232